EC 1.4.1.2: glutamate dehydrogenase (BRENDA) (part 8 of 13)

Function (continued):
- physiological function (a high-copy number of the GDH2-encoded NADH-specific glutamate dehydrogenase gene stimulates growth at 15°C, while overexpression of NADPH-specific GDH1 has detrimental effects. Total cellular NAD levels are a limiting factor for growth at low temperature in Saccharomyces cerevisiae. Increasing NADH oxidation by overexpression of GDH2 may help to avoid perturbations in the redox metabolism induced by a higher fermentative/oxidative balance at low temperature. Overexpression of GDH2 increases notably the cold growth in the wine yeast strain QA23 in both standard growth medium and synthetic grape must); Saccharomyces cerevisiae [Ballester-Tomas 2015]
- physiological function (a quantitative genetic study for elucidating the contribution of glutamine synthetase, glutamate dehydrogenase and other nitrogen-related physiological traits to the agronomic performance of common wheat is performed. A total of 148 quantitative trait loci are detected, 26 are detected for GDH activity spread over 13 chromosomes. A coincidence between a quantitative trait loci for GDH activity and a gene encoding GDH is also found on chromosome 2B); Triticum aestivum [Fontaine 2009]
- physiological function (complex regulatory behaviour in mammalian GDH, involving negative co-operativity in coenzyme binding. Main heterotropic regulators are ADP and GTP, and ADP is a fragment of the coenzyme. NAD(H) mediates homotropic interaction via heterotropic sites or conversely, ADP uses homotropic coenzyme sites); Homo sapiens, Bos taurus [Engel 2011]
- physiological function (enzyme coordinates metabolism with cell division. Enzymatically active NAD-dependent glutamate dehydrogenase GdhZ directly interferes with FtsZ polymerization by stimulating its GTPase activity, and oxidoreductase-like KidO bound to NADH destabilizes lateral interactions between FtsZ protofilaments. Both GdhZ and KidO share the same regulatory network to concomitantly stimulate the rapid disassembly of the Z-ring, necessary for the subsequent release of progeny cells); Caulobacter vibrioides [Beaufay 2015]
- physiological function (gene YALI0F17820g (GDH1) encodes a NADP-dependent GDH whereas YALI0E09603g (GDH2) encodes a NAD-dependent GDH enzyme. The activity encoded by these two genes accounts for all measurable GDH activity in Yarrowia lipolytica. NAD-Gdh2 plays a role in nitrogen and carbon utilization from glutamate. GDH1 and GDH2 are not interchangeable); Yarrowia lipolytica [Trotter 2020]
- physiological function (gene knockout decreases the growth sevenfold and initiates the undecylprodigiosin production in complex Difco nutrient media. With glucose supplementation, the growth difference of the mutant disappears, and significantly increased actinorhodin and undecylprodigiosin biosynthesis can be obtained by limiting the glucose content (0.5 to 1.0%, w/v)); Streptomyces coelicolor [Kim 2016]
- physiological function (glucose deprivation in SF-188 cells results in an enhanced GDH activity. This results from the loss of glycolysis. Inhibition of Akt signaling, which facilitates glycolysis, increases GDH activity whereas overexpression of Akt suppresses it. Suppression of GDH activity with RNA interference or an inhibitor shows that the enzyme is dispensable in cells able to metabolize glucose but is required for cells to survive impairments of glycolysis brought about by glucose deprivation, 2-deoxyglucose, or Akt inhibition. Inhibition of GDH converts these glutamine-addicted SF-188 cells to glucose-addicted cells); Homo sapiens [Yang 2009]
- physiological function (glutamate dehydrogenase (GDH) releases ammonia in a reversible NAD(P)+-dependent oxidative deamination of glutamate that yields 2-oxoglutarate (2OG). Plants have distinct isozymes of GDH that are either NAD or NADP-specific. NAD-specific GDHs are localized in mitochondria, whereas NADP-specific GDHs exist in chloroplasts); Arabidopsis thaliana [Grzechowiak 2020]
- physiological function (glutamate dehydrogenases (GDHs) are fundamental to cellular nitrogen and energy balance. NAD-ylGdh2p plays a role in nitrogen and carbon utilization from glutamate. Glutamate dehydrogenase (GDH) activity in gdh-null Saccharomyces cerevisiae mutant cells is restored by introduction of YALI0F17820g (ylGDH1, EC 1.4.1.4) or YALI0E09603g (ylGDH2) from Yarrowia lipolytica); Yarrowia lipolytica [Trotter 2020]
- physiological function (in practical water restoration by aquatic plants, the alternative pathway of GDH is more important than the pathway catalyzed by GS in determining the tolerance of submerged macrophytes to high ammonium concentration. Both NADH-dependent and NADPH-dependent GDH (EC 1.4.1.4) show species-dependent variation, in the ammonium-tolerant species, Myriophyllum spicatum, there is a dose-response curve (from 49.46 to 132.99 nmol/min/mg protein for NADH-dependent GDH and 28.98 to 58.67 nmol/min/mg protein for NADPH-GDH), but in the ammonium-sensitive species, Potamogeton lucens, there is little change in activity); Myriophyllum spicatum, Potamogeton lucens [Xian 2020]
- physiological function (isozyme GDH7 does not support net amination in vivo and the increase in GDH7 activity might be a response to oxidative stress during protoplast isolation); Brassica napus [Watanabe 2011]
- physiological function (presence of GDH is required for the utilization of glutamate as a major carbon source and to sustain Mycobacterium bovis BCG during infection of both murine RAW 264.7 and bone-marrow derived and macrophages. Inactivation of Gdh increases sensitivity to low pH stress and nitrosative stress); Mycobacterium tuberculosis variant bovis [Gallant 2016]
- physiological function (silencing of all the endogenous GDH isoform genes leads to a dramatic decrease in total GDH activity but not to any clear morphological or metabolic phenotype in leaves or green fruit. Red fruit on the transgenic plants show markedly reduced levels of Glu and a large increase in aspartate, glucose and fructose content in comparison to wild-type fruit); Solanum lycopersicum [Ferraro 2015]
- physiological function (sucrose starvation of lupine embryos leads to a rapid increase in the specific activity of GDH, immunoreactive beta-polypeptide and it is accompanied by appearance of new cathodal isoforms of enzyme, suggesting that isoenzymes induced in lupine embryos by sucrose starvation combine into GDH hexamers with the predominance of beta-GDH subunits synthetized under GDH1 gene control, treatment of cultivated embryos with 0.01 mM Cd2+ or Pb2+ results in ammonium accumulation in the tissues, accompanied by an increase in anabolic activity of GDH and activity of anodal isoenzymes); Lupinus luteus [Lehmann 2010]
- physiological function (the NAD-GDH activity in yeast is encoded by GDH2 gene and catalyzes the oxidative deamination of glutamate to 2-oxoglutarate and ammonium. Yeast cells lacking GDH1 can use GDH2 to promote glutamate biosynthesis using ammonia as sole nitrogen source. Role of the GDH path in ROS-mediated apoptosis. GDH2 genetically interacts with GDH3 (EC 1.4.1.4) and controls stress-induced apoptosis. Role of GDH2 in glutamate homeostasis. GDH2 genetically interacts with GDH3 and controls stress-induced apoptosis); Saccharomyces cerevisiae [Mara 2018]
- physiological function (the activity of glutamate dehydrogenase in the ammonium-tolerant species Myriophyllum spicatum leaves increases 169% for NADH-dependent GDH and 103% for NADPH-dependent GDH with the [NH4+-N] increasing from 0 to 100 mg/l, performing a dose-response curve while glutamine synthetase activity slightly changes); Myriophyllum spicatum [Xian 2020]
- physiological function (the gdh2/gdh2 mutant is unable to grow on either arginine or proline as a sole carbon and nitrogen source. There is no obvious difference in hyphal development between the wild-type (parental) and the mutant strains when cultured in minimum mineral medium or under other hyphae-inducing conditions. When the gdh2/gdh2 mutant utilizes glucose as the sole carbon source, most of the intracellular metabolites are found at lower concentrations than in the wild-type strain except for cysteine, malonate, nicotinate, 9-heptadecenoate, and 2-phosphoenolpyruvate); Candida albicans [Han 2019]
- physiological function (transgenic mice, betaGlud1-/-, are generated bearing a beta-cell-specific GDH deletion. In situ pancreatic perfusion reveals that glucose-stimulated insulin secretion is reduced by 37% in transgenic mice. Isolated islets with either constitutive or acute adenovirus-mediated knock-out of GDH show a 49 and 38% reduction in glucose-induced insulin release, respectively. Adenovirus-mediated re-expression of GDH in transgenic mice fully restores glucose-induced insulin release. In transgenic mice reduced secretory capacity results in lower plasma insulin levels in response to both feeding and glucose load, while body weight gain is preserved); Mus musculus [Carobbio 2009]
- physiological function (transgenic tobacco plants overexpressing the two genes encoding the enzyme are generated. Using an in vivo real time 15 N-nuclear magnetic resonance (NMR) spectroscopy approach it is shown that, when the two GDH genes are overexpressed individually or simultaneously, the transgenic plant leaves do not synthesize glutamate in the presence of NH4+ when glutamine synthetase is inhibited. When the two GDH unlabeled substrates ammonium and glutamate are provided simultaneously with either (15N) glutamate or 15NH4+ respectively, it is found that the ammonium released from the deamination of glutamate is reassimilated by the enzyme glutamine synthase, suggesting the occurrence of a futile cycle recycling both ammonium and glutamate); Nicotiana tabacum [Labboun 2009]

Expression:
- down-regulated (expression of Gdh2-GFP is repressed by glucose and decreases as the pH of the media approaches neutrality); Candida albicans [Silao 2020]
- down-regulated (in the presence of preferred nitrogen sources, the expression of GDH2 is repressed by the transcriptional regulator Ure2 which sequesters Gln3 into the cytoplasm. The expression of GDH2 is regulated by the concurrent action of Gcn4 and Gln3. These two regulatory networks have been thought to interact, putting forward the existence of a physiological relation between Gln3 and Gcn4. Under nitrogen derepressive conditions and amino acid deprivation, Gcn4 and Gln3 form part of a transcriptional complex that binds on GDH2 promoter and dictates its expression. Overexpression of GDH2 is favoring yeast growth providing a growth advantage); Saccharomyces cerevisiae [Mara 2018]
- down-regulated (under nitrogen- and phosphorus-deficient conditions, respectively: OsGDH2 expression is largely reduced by both nitrogen- and phosphorus-deprivation after 1 h); Oryza sativa [Qiu 2009]
- up-regulated (Gdh2-GFP (cytoplasm) expression is induced similar to Put2-GFP (mitochondria) in cells engulfed by RAW-264.7 macrophages); Candida albicans [Silao 2020]
- up-regulated (enzyme expression is upregulated under N2-starvation, overview); Mycolicibacterium smegmatis [Harper 2010]
- up-regulated (replacement of ammonia with glutamate in growth medium causes an increase in NAD-ylGdh2p activity); Yarrowia lipolytica [Trotter 2020]
- up-regulated (transcription of GDH2, which encodes the GDH alpha subunit, is activated and translation of the GDH2 mRNA is also activated to synthesize a subunit polypeptides, when protoplasts are isolated. When detached leaves absorb either acidic 5 mM jasmonic acid or salicylic acid solutions via petioles, GDH7 isoenzyme is activated and the GDH isoenzyme expression pattern is similar to that of protoplasts); Brassica napus [Watanabe 2011]
- up-regulated (under nitrogen- and phosphorus-deficient conditions, respectively: In shoots, OsGDH2 is dramatically induced after nitorgen-deprivation for 1 day, with 5.4fold increase, respectively. Its expression increases greatly after 7 days of phosphorus-deprivation); Oryza sativa [Qiu 2009]
- up-regulated (under nitrogen- and phosphorus-deficient conditions, respectively: In shoots, OsGDH3 is dramatically induced after nitorgen-deprivation for 1 day, with 9.7fold increase, respectively. OsGDH3 expression is also up-regulated by 3.1fold after phosphorus-deprivation for 7 days. OsGDH3 transcript is undetectable under the normal conditions in roots, and increases by 7.6fold after phosphorus-deprivation for 1 day); Oryza sativa [Qiu 2009]

Localisation:
- cytoplasm; Salinibacter ruber, Chlorocebus sabaeus, Pan troglodytes, Gorilla gorilla, Pongo pygmaeus, Symphalangus syndactylus, Candida albicans [Bonete 2003, Rosso 2008, Silao 2020]
- cytoplasm (GLUD1); Homo sapiens [Rosso 2008]
- cytoplasmic membrane (bound to); Pseudomonas aeruginosa [Joannou 1992]
- cytosol; Aspergillus nidulans [Stevens 1989]
- cytosol (some labelling in the cytosol of the phloem companion cells of senescing flag leaves); Triticum aestivum [Kichey 2005]
- membrane; Bacteroides fragilis [Abrahams 2001]
- membrane (bound to cytoplasmic membrane); Pseudomonas aeruginosa [Joannou 1992]
- mitochondrion; Pisum sativum, Doryteuthis pealeii, Vitis vinifera, Zea mays, Nicotiana tabacum, Bos taurus, Arabidopsis thaliana, Nicotiana plumbaginifolia, Lupinus luteus, Chlorocebus sabaeus, Pan troglodytes, Gorilla gorilla, Pongo pygmaeus, Symphalangus syndactylus, Mus musculus, Brassica napus, Saccharomyces cerevisiae [Garland 1977, Storey 1978, Loulakakis 1990, Yamaya 1984, Purnell 2005, Li 2007, Forde 2007, Lehmann 2008, Rosso 2008, Carobbio 2009, Lehmann 2010, Watanabe 2011, Fontaine 2013, Mara 2018]
- mitochondrion (GLUD2 is specifically targeted to mitochondria, whereas GLUD1 is localized in mitochondria and cytoplasm); Homo sapiens [Rosso 2008]
- mitochondrion (four GDH deduced amino acid sequences possess the predicted mitochondrial target peptides, 18 amino acid residues at the N-terminus); Solanum lycopersicum [Ferraro 2012]
- mitochondrion (in mature flag leaves, GDH is localized in the mitochondria of the phloem companion cells, increases in senescensing flag leaves); Triticum aestivum [Kichey 2005]
- mitochondrion (preferentially localized in the mitochondria of phloem companion cells in both leaves and flowers); Vitis vinifera [Paczek 2002]
- mitochondrion (the N-terminal peptide preceding domain I is a mitochondrial targeting signal, the predicted cleavage site is Leu17-Leu18 followed by an potassium coordination site (Ser27, Ile30)); Arabidopsis thaliana [Grzechowiak 2020]
- mitochondrion (the N-terminal peptide preceding domain I is a mitochondrial targeting signal, with a predicted cleavage site for mitochondrial processing peptidase (MPP) at Leu17-Leu18 that is followed by an unexpected potassium coordination site (Ser27, Ile30)); Arabidopsis thaliana [Grzechowiak 2020]
- multivesicular body (within the flower receptacle, significant amounts of enzyme); Vitis vinifera [Paczek 2002]
- protoplast (isozyme GDH7 predominates); Brassica napus [Watanabe 2011]
- soluble; Clostridioides difficile [Girinathan 2014]

Source tissue:
- GDH3 is expressed only in the root companion cells, whereas the two others GDH1 and GDH2 are expressed in the same companion cells in both roots and shoots, tissue GDH isoenzyme composition, overview. The alpha, beta, and gamma polypeptides, that comprise the enzyme, can be assembled into a complex combination of heterohexamers in roots; Arabidopsis thaliana [Fontaine 2013]
- absent from mesophyll section; Triticum aestivum [Kichey 2005]
- branchlet, GDH, in both amination and deamination activities, decreases in the branchlets as storage progresses; Brassica oleracea [Baclayon 2006]
- subunit distributin and expression patterns in tissues of tomato, overview. The level of GDH alpha- and beta-subunits in tomato plants is regulated differently in each tomato organ; Solanum lycopersicum [Ferraro 2012]
- ubiquitously expressed in various tissues; Oryza sativa [Qiu 2009]
- alimentary canal; Doryteuthis pealeii [Storey 1978]
- blood; Homo sapiens [Kravos 2010]
- brain; Bos taurus, Rattus norvegicus [Cho 1995, Lee 2005]
- companion cell; Arabidopsis thaliana [Fontaine 2013]
- cotyledon; Cucurbita pepo [El-Shora 2001]
- culture condition:acetate/raffinose-grown cell; Saccharomyces cerevisiae [Tang 2011]
- culture fluid; Clostridioides difficile [Girinathan 2014]
- embryonic axis; Lupinus luteus [Lehmann 2010]
- floret (GDH, in both amination and deamination activities, gradually increases in the floret portion as storage progresses); Brassica oleracea [Baclayon 2006]
- flower (phloem companion cells); Vitis vinifera [Paczek 2002]
- fruit; Solanum lycopersicum [Ferraro 2015]
- fruit (GDH activity increases during the fruit ripening along with the content of free glutamate, the most abundant amino acid of ripe fruit involved in conferring the genuine tomato flavour. Only the active homohexamer of GDH beta-subunits is detected in roots while heterohexamers of GDH alpha- and beta-subunits are found in fruits. alpha-Subunit Slgdh-NAD;A1-3 transcripts are detected in all tomato tissues examined, showing the highest levels in mature green fruits, contrasting with beta-subunit Slgdh-NAD;B1 transcripts which are detected mainly in roots or in mature fruits when treated with glutamate, NaCl or salicylic acid); Solanum lycopersicum [Ferraro 2012]
- glume (specificly expressed); Oryza sativa [Qiu 2009]
- heart (systemic); Doryteuthis pealeii [Storey 1978]
- hepatopancreas; Mytilus edulis [Ruano 1985]
- leaf; Vitis vinifera, Phaseolus vulgaris, Nicotiana tabacum, Triticum aestivum, Brassica napus, Solanum lycopersicum, Arabidopsis thaliana, Myriophyllum spicatum, Potamogeton lucens [Loulakakis 1990, Gupta 2005, Pageau 2006, Wang 2007a, Wang 2007b, Masclaux-Daubresse 2006, Purnell 2005, Forde 2007, Watanabe 2007, Purnell 2007b, Labboun 2009, Fontaine 2009, Ferraro 2012, Fontaine 2013, Xian 2020]
- leaf (GDH activity is increased in homozygotes of sense lines and reduced in antisense line A63-H); Nicotiana tabacum [Purnell 2005]
- leaf (both GDH aminating activity and protein content are strongly induced in senescing flag leaves); Triticum aestivum [Kichey 2005]
- leaf (medulla, cortex); Agave americana [Ramirez 1977]
- leaf (phloem companion cells); Vitis vinifera [Paczek 2002]
- leaf (the isoenzyme profile in leaves changes on wounding); Brassica napus [Watanabe 2011]
- liver; Bos taurus [Zhang 2009]
- mantle muscle; Doryteuthis pealeii [Storey 1978]
- muscle; Arenicola marina [Batrel 1984]
- mycelium; Aspergillus nidulans [Stevens 1989]
- needle; Pinus sylvestris [Schlee 1994]
- nodule; Lupinus luteus [Stone 1980, Stone 1979]
- pancreatic beta cell; Mus musculus [Carobbio 2009]
- phloem; Triticum aestivum [Kichey 2005]
- phloem companion cell; Lupinus luteus [Lehmann 2008]
- root; Medicago sativa, Triticum aestivum, Nicotiana tabacum [Nagel 1980, Kwinta 2006, Purnell 2007a, Purnell 2007b]
- root (GDH activity is increased in homozygotes of sense lines and reduced in antisense line A63-H); Nicotiana tabacum [Purnell 2005]
- root (GDH detected in the region of the apical meristem and cortical cells in the tip region and elongation zone of the roots in both untreated and NH4Cl-treated plants, GDH3 barely detectable in leaf blades, leaf sheaths, spikelets and roots); Oryza sativa [Abiko 2005]
- root (higher expression level in roots than nodules); Virgilia divaricata [Magadlela 2019]
- root (in A63-H lines the alpha-subunit level is unaffected as compared to controls); Nicotiana tabacum [Purnell 2005]
- root (only the active homohexamer of GDH beta-subunits is detected in roots while heterohexamers of GDH alpha- and beta-subunits are found in fruits. alpha-Subunit Slgdh-NAD;A1-3 transcripts are detected in all tomato tissues examined, showing the highest levels in mature green fruits, contrasting with beta-subunit Slgdh-NAD;B1 transcripts which are detected mainly in roots or in mature fruits when treated with glutamate, NaCl or salicylic acid); Solanum lycopersicum [Ferraro 2012]
- root (three root isoenzymes); Arabidopsis thaliana [Fontaine 2013]
- root nodule (higher expression level in roots than nodules); Virgilia divaricata [Magadlela 2019]
- seed; Pisum sativum, Medicago sativa, Lupinus luteus [Scheid 1980, Nagel 1980, Lehmann 2008]
- seedling; Vigna unguiculata, Zea mays, Triticum aestivum, Nicotiana tabacum [Fawole 1977, Yamaya 1984, Kwinta 2006, Wang 2007b, Purnell 2005]
- SF-188 cell; Homo sapiens [Yang 2009]
- shoot; Zea mays, Triticum aestivum, Nicotiana tabacum, Myriophyllum spicatum, Potamogeton lucens [Yamaya 1984, Kwinta 2006, Forde 2007, Xian 2020]
- stamen (specificly expressed); Oryza sativa [Qiu 2009]
- stem; Pisum sativum [Garland 1977]
- stem (floral); Arabidopsis thaliana [Fontaine 2013]

References:
[Stone 1980] Stone, S.R.; Copeland, L.; Heyde, E. Glutamate dehydrogenase of lupin nodules: kinetics of the deamination reaction (1980), Arch. Biochem. Biophys., 199, 550-559.
[Garland 1977] Garland, W.J.; Dennis, D.T. Steady-state kinetics of glutamate dehydrogenase from Pisum sativum L. mitochondria (1977), Arch. Biochem. Biophys., 182, 614-625.
[Stone 1979] Stone, S.R.; Copeland, L.; Kennedy, I.R. Glutamate dehydroenase of lupin nodules: Purification and properties (1979), Phytochemistry, 18, 1273-1278.
[Fawole 1977] Fawole, M.O.; Boulter, D. Purification and properties of glutamate dehydrogenase from Vigna unguiculata (L.) Walp. (1977), Planta, 134, 97-102.
[Ruano 1985] Ruano, A.R.; Riano, J.L.A.; Amil, M.R.; Santos, M.J.H. Some enzymatic properties of NAD+-dependent glutamate dehydrogenase of mussel hepatopancreas (Mytilus edulis L.) requirement of ADP (1985), Comp. Biochem. Physiol. B, 82, 197-202.
[Batrel 1984] Batrel, Y.; Le Gal, Y. Nitrogen metabolism in Arenicola marina. Characterization of a NAD dependent glutamate dehydrogenase (1984), Comp. Biochem. Physiol. B, 78, 119-124.
[Storey 1978] Storey, K.B.; Fields, J.H.A.; Hochachka, P.W. Purification and properties of glutamate dehydrogenase from the mantle muscle of the squid, Loligo pealeii. Role of the enzyme in energy production from amino acids (1978), J. Exp. Zool., 205, 111-118.
[Loulakakis 1990] Loulakakis, C.A.; Roubelakis-Angelakis, K.A. Intracellular localization and properties of NADH-glutamate dehydrogenase from Vitis vinifera L.: Purification and characterization of the major leaf isoenzyme (1990), J. Exp. Bot., 41, 1223-1230.
[Ramirez 1977] Ramirez, H.; Delgado, M.J.; Garcia-Peregrin, E. Some properties of glutamate dehydrogenase from Agave americana L. leaves (1977), Z. Pflanzenphysiol., 84, 109-119.
[Stevens 1989] Stevens, L.; Duncan, D.; Robertson, P. Purification and characterisation of NAD-glutamate dehydrogenase from Aspergillus nidulans (1989), FEMS Microbiol. Lett., 57, 173-178.
[Scheid 1980] Scheid, H.W.; Ehmke, A.; Hartmann, T. Plant NAD-dependent glutamate dehydrogenase. Purification, molecular properties and metal ion activation of the enzymes from Lemna minor and Pisum sativum (1980), Z. Naturforsch. C, 35, 213-221.
[Nagel 1980] Nagel, M.; Hartmann, T. Glutamate dehydrogenase from Medicago sativa L., purification and comparative kinetic studies of the organ-specific multiple forms (1980), Z. Naturforsch. C, 35, 406-415.
[Yamaya 1984] Yamaya, T.; Oaks, A.; Matsumoto, H. Characteristics of glutamate dehydrogenase in mitochondria prepared from corn shoots (1984), Plant Physiol., 76, 1009-1013.
[El-Shora 2001] El-Shora, H.M.; Abo-Kassem, E.M. Kinetic characterization of glutamate dehydrogenase of marrow cotyledons (2001), Plant Sci., 161, 1047-1053.
[Schlee 1994] Schlee, D.; Thoeringer, C.; Tintemann, H. Purification and properties of glutamate dehydrogenase in Scots pine (Pinus sylvestris) needles (1994), Physiol. Plant., 92, 467-472.
[Abrahams 2001] Abrahams, G.L.; Iles, K.D.; Abratt, V.R. The Bacteroides fragilis NAD-specific glutamate dehydrogenase enzyme is cell surface-associated and regulated by peptides at the protein level (2001), Anaerobe, 7, 135-142.
[Cho 1995] Cho, S.W.; Lee, J.; Choi, S.Y. Two soluble forms of glutamate dehydrogenase isoproteins from bovine brain (1995), Eur. J. Biochem., 233, 340-346.
[Bonete 2003] Bonete, M.J.; Perez-Pomares, F.; Diaz, S.; Ferrer, J.; Oren, A. Occurrence of two different glutamate dehydrogenase activities in the halophilic bacterium Salinibacter ruber (2003), FEMS Microbiol. Lett., 226, 181-186.
[Paczek 2002] Paczek, V.; Dubois, F.; Sangwan, R.; Morot-Gaudry, J.F.; Roubelakis-Angelakis, K.A.; Hirel, B. Cellular and subcellular localisation of glutamine synthetase and glutamate dehydrogenase in grapes gives new insights on the regulation of carbon and nitrogen metabolism (2002), Planta, 216, 245-254.
[Joannou 1992] Joannou, C.L.; Brown, P.R. NAD-dependent glutamate dehydrogenase from Pseudomonas aeruginosa is a membrane-bound enzyme (1992), FEMS Microbiol. Lett., 69, 205-209.
[Kichey 2005] Kichey, T.; Le Gouis, J.; Sangwan, B.; Hirel, B.; Dubois, F. Changes in the cellular and subcellular localization of glutamine synthetase and glutamate dehydrogenase during flag leaf senescence in wheat (Triticum aestivum L.) (2005), Plant Cell Physiol., 46, 964-974.
[Abiko 2005] Abiko, T.; Obara, M.; Ushioda, A.; Hayakawa, T.; Hodges, M.; Yamaya, T. Localization of NAD-isocitrate dehydrogenase and glutamate dehydrogenase in rice roots: candidates for providing carbon skeletons to NADH-glutamate synthase (2005), Plant Cell Physiol., 46, 1724-1734.
[Kwinta 2006] Kwinta, J.; Kozlik, D. Glutamine synthetase and glutamate dehydrogenase in cadmium-stressed triticale seedlings (2006), Acta Physiol. Plant., 28, 339-347.
[Baclayon 2006] Baclayon, D.P.; Matsui, T.; Suzuki, H.; Kosugi, Y. Cloning, sequencing and expression analysis of a cDNA encoding glutamate dehydrogenase gene in broccoli during postharvest senescence (2006), Biotechnology, 5, 118-124.
[Lee 2005] Lee, K.H.; Huh, J.W.; Choi, M.M.; Yoon, S.Y.; Yang, S.J.; Hong, H.N.; Cho, S.W. Regulation of glutamate level in rat brain through activation of glutamate dehydrogenase by Corydalis ternata (2005), Exp. Mol. Med., 37, 371-377.
[Gupta 2005] Gupta, P.; Gadre, R. Increase in NADH-glutamate dehydrogenase activity by mercury in excised bean leaf segments (2005), Indian J. Exp. Biol., 43, 824-828.
[Pageau 2006] Pageau, K.; Reisdorf-Cren, M.; Morot-Gaudry, J.F.; Masclaux-Daubresse, C. The two senescence-related markers, GS1 (cytosolic glutamine synthetase) and GDH (glutamate dehydrogenase), involved in nitrogen mobilization, are differentially regulated during pathogen attack and by stress hormones and reactive oxygen species in Nicotiana tabcum L. leaves (2006), J. Exp. Bot., 57, 547-557.
[Wang 2007a] Wang, Z.Q.; Yuan, Y.Z.; Ou, J.Q.; Lin, Q.H.; Zhang, C.F. Glutamine synthetase and glutamate dehydrogenase contribute differentially to proline accumulation in leaves of wheat (Triticum aestivum) seedlings exposed to different salinity (2007), J. Plant Physiol., 164, 695-701.
[Wang 2007b] Wang, Z.Q.; Yuan, Y.Z.; Ou, J.Q.; Lin, Q.H.; Zhang, C.F. Glutamine synthetase and glutamate dehydrogenase contribute differentially to proline accumulation in leaves of wheat (Triticum aestivum) seedlings exposed to different salinity (2007), J. Plant Physiol., 164, 695—701.
[Masclaux-Daubresse 2006] Masclaux-Daubresse, C.; Reisdorf-Cren, M.; Pageau, K.; Lelandais, M.; Grandjean, O.; Kronenberger, J.; Valadier, M.H.; Feraud, M.; Jouglet, T.; Suzuki, A. Glutamine synthetase-glutamate synthase pathway and glutamate dehydrogenase play distinct roles in the sink-source nitrogen cycle in tobacco (2006), Plant Physiol., 140, 444-456.
[Purnell 2007a] Purnell, M.P.; Botella, J.R. Tobacco isoenzyme 1 of NAD(H)-dependent glutamate dehydrogenase catabolizes glutamate in vivo (2007), Plant Physiol., 143, 530-539.
[Purnell 2005] Purnell, M.P.; Skopelitis, D.S.; Roubelakis-Angelakis, K.A.; Botella, J.R. Modulation of higher-plant NAD(H)-dependent glutamate dehydrogenase activity in transgenic tobacco via alteration of beta subunit levels (2005), Planta, 222, 167-180.
[Li 2007] Li, M.; Allen, A.; Smith, T.J. High throughput screening reveals several new classes of glutamate dehydrogenase inhibitors (2007), Biochemistry, 46, 15089-15102.
[Forde 2007] Forde, B.G.; Lea, P.J. Glutamate in plants: metabolism, regulation, and signalling (2007), J. Exp. Bot., 58, 2339-2358.
[Lehmann 2008] Lehmann, T.; Ratajczak, L. The pivotal role of glutamate dehydrogenase (GDH) in the mobilization of N and C from storage material to asparagine in germinating seeds of yellow lupine (2008), J. Plant Physiol., 165, 149-158.
[Watanabe 2007] Watanabe, M.; Itho, Y.; Jo, Y.; Yasuda, K.; Kamachi, K.; Watanabe, Y. Redox and translational regulation of glutamate dehydrogenase ? subunits in Brassica napus under wounding stress (2007), Plant Sci., 172, 1182-1192.
[Rosso 2008] Rosso, L.; Marques, A.C.; Reichert, A.S.; Kaessmann, H. Mitochondrial targeting adaptation of the hominoid-specific glutamate dehydrogenase driven by positive Darwinian selection (2008), PLoS Genet., 4, e1000150.
[Purnell 2007b] Purnell, M.P.; Skopelitis, D.S.; Roubelakis-Angelakis, K.A.; Botella, J.R. Modulation of higher-plant NAD(H)-dependent glutamate dehydrogenase activity in transgenic tobacco via alteration of beta subunit levels (2007), Planta, 225, 1325.
[Kravos 2010] Kravos, M.; Malesic, I. Glutamate dehydrogenase as a marker of alcohol dependence (2010), Alcohol Alcohol., 45, 39-44.
[Yang 2009] Yang, C.; Sudderth, J.; Dang, T.; Bachoo, R.G.; McDonald, J.G.; DeBerardinis, R.J. Glioblastoma cells require glutamate dehydrogenase to survive impairments of glucose metabolism or Akt signaling (2009), Cancer Res., 69, 7986-7993.
[Zhang 2009] Zhang, Y.; Lu, N.; Gao, Z. Hemin-H2O2-NO2(-) induced protein oxidation and tyrosine nitration are different from those of SIN-1: a study on glutamate dehydrogenase nitrative/oxidative modification (2009), Int. J. Biochem. Cell Biol., 41, 907-915.
[Carobbio 2009] Carobbio, S.; Frigerio, F.; Rubi, B.; Vetterli, L.; Bloksgaard, M.; Gjinovci, A.; Pournourmohammadi, S.; Herrera, P.L.; Reith, W.; Mandrup, S.; Maechler, P. Deletion of glutamate dehydrogenase in beta-cells abolishes part of the insulin secretory response not required for glucose homeostasis (2009), J. Biol. Chem., 284, 921-929.
[Lehmann 2010] Lehmann, T.; Skrok, A.; Dabert, M. Stress-induced changes in glutamate dehydrogenase activity imply its role in adaptation to C and N metabolism in lupine embryos (2010), Physiol. Plant., 138, 35-47.
[Labboun 2009] Labboun, S.; Terce-Laforgue, T.; Roscher, A.; Bedu, M.; Restivo, F.M.; Velanis, C.N.; Skopelitis, D.S.; Moshou, P.N.; Roubelakis-Angelakis, K.A.; Suzuki, A.; Hirel, B. Resolving the role of plant glutamate dehydrogenase. I. In vivo real time nuclear magnetic resonance spectroscopy experiments (2009), Plant Cell Physiol., 50, 1761-1773.
[Qiu 2009] Qiu, X.; Xie, W.; Lian, X.; Zhang, Q. Molecular analyses of the rice glutamate dehydrogenase gene family and their response to nitrogen and phosphorous deprivation (2009), Plant Cell Rep., 28, 1115-1126.
[Fontaine 2009] Fontaine, J.X.; Ravel, C.; Pageau, K.; Heumez, E.; Dubois, F.; Hirel, B.; Le Gouis, J. A quantitative genetic study for elucidating the contribution of glutamine synthetase, glutamate dehydrogenase and other nitrogen-related physiological traits to the agronomic performance of common wheat (2009), Theor. Appl. Genet., 119, 645-662.
[Harper 2010] Harper, C.J.; Hayward, D.; Kidd, M.; Wiid, I.; van Helden, P. Glutamate dehydrogenase and glutamine synthetase are regulated in response to nitrogen availability in Myocbacterium smegmatis (2010), BMC Microbiol., 10, 138.
[Engel 2011] Engel, P.C. Making biochemistry count: life among the amino acid dehydrogenases (2011), Biochem. Soc. Trans., 39, 425-429.
[Ferraro 2012] Ferraro, G.; Bortolotti, S.; Mortera, P.; Schlereth, A.; Stitt, M.; Carrari, F.; Kamenetzky, L.; Valle, E.M. Novel glutamate dehydrogenase genes show increased transcript and protein abundances in mature tomato fruits (2012), J. Plant Physiol., 169, 899-907.
[Tang 2011] Tang, Y.; Sieg, A.; Trotter, P.J. 13C-metabolic enrichment of glutamate in glutamate dehydrogenase mutants of Saccharomyces cerevisiae (2011), Microbiol. Res., 166, 521-530.
[Watanabe 2011] Watanabe, M.; Yumi, O.; Itoh, Y.; Yasuda, K.; Kamachi, K.; Ratcliffe, R.G. Deamination role of inducible glutamate dehydrogenase isoenzyme 7 in Brassica napus leaf protoplasts (2011), Phytochemistry, 72, 587-593.
[Fontaine 2013] Fontaine, J.X.; Terce-Laforgue, T.; Bouton, S.; Pageau, K.; Lea, P.J.; Dubois, F.; Hirel, B. Further insights into the isoenzyme composition and activity of glutamate dehydrogenase in Arabidopsis thaliana (2013), Plant Signal. Behav., 8, e23329.
[Girinathan 2014] Girinathan, B.P.; Braun, S.E.; Govind, R. Clostridium difficile glutamate dehydrogenase is a secreted enzyme that confers resistance to H2O2 (2014), Microbiology, 160, 47-55.
[Kim 2016] Kim, S.H.; Kim, B.G. NAD(+)-specific glutamate dehydrogenase (EC.1.4.1.2) in Streptomyces coelicolor; in vivo characterization and the implication for nutrient-dependent secondary metabolism (2016), Appl. Microbiol. Biotechnol., 100, 5527-5536 .
[Beaufay 2015] Beaufay, F.; Coppine, J.; Mayard, A.; Laloux, G.; De Bolle, X.; Hallez, R. A NAD-dependent glutamate dehydrogenase coordinates metabolism with cell division in Caulobacter crescentus (2015), EMBO J., 34, 1786-1800 .
[Ferraro 2015] Ferraro, G.; DAngelo, M.; Sulpice, R.; Stitt, M.; Valle, E.M. Reduced levels of NADH-dependent glutamate dehydrogenase decrease the glutamate content of ripe tomato fruit but have no effect on green fruit or leaves (2015), J. Exp. Bot., 66, 3381-3389 .
[Ballester-Tomas 2015] Ballester-Tomas, L.; Randez-Gil, F.; Perez-Torrado, R.; Prieto, J.A. Redox engineering by ectopic expression of glutamate dehydrogenase genes links NADPH availability and NADH oxidation with cold growth in Saccharomyces cerevisiae (2015), Microb. Cell Fact., 14, 100 .
[Gallant 2016] Gallant, J.L.; Viljoen, A.J.; van Helden, P.D.; Wiid, I.J. Glutamate dehydrogenase is required by Mycobacterium bovis BCG for resistance to cellular stress (2016), PLoS ONE, 11, e0147706 .
[Grzechowiak 2020] Grzechowiak, M.; Sliwiak, J.; Jaskolski, M.; Ruszkowski, M. Structural studies of glutamate dehydrogenase (isoform 1) from Arabidopsis thaliana, an important enzyme at the branch-point between carbon and nitrogen metabolism (2020), Front. Plant Sci., 11, 754 .
[Magadlela 2019] Magadlela, A.; Morcillo, R.; Kleinert, A.; Venter, M.; Steenkamp, E.; Valentine, A. Glutamate dehydrogenase is essential in the acclimation of Virgilia divaricata, a legume indigenous to the nutrient-poor Mediterranean-type ecosystems of the Cape Fynbos (2019), J. Plant Physiol., 243, 153053 .
[Mara 2018] Mara, P.; Fragiadakis, G.S.; Gkountromichos, F.; Alexandraki, D. The pleiotropic effects of the glutamate dehydrogenase (GDH) pathway in Saccharomyces cerevisiae (2018), Microb. Cell Fact., 17, 170 .
[Han 2019] Han, T.; Cannon, R.; Gallo, S.; Villas-Boas, S. A metabolomic study of the effect of Candida albicans glutamate dehydrogenase deletion on growth and morphogenesis (2019), NPJ Biofilms Microbiomes, 5, 13 .
[Silao 2020] Silao, F.G.S.; Ryman, K.; Jiang, T.; Ward, M.; Hansmann, N.; Molenaar, C.; Liu, N.-N.; Chen, C.; Ljungdahl, P.O. Glutamate dehydrogenase (Gdh2)-dependent alkalization is dispensable for escape from macrophages and virulence of Candida albicans (2020), PLoS Pathog., 16, e1008328 .
[Xian 2020] Xian, L.; Zhang, Y.; Cao, Y.; Wan, T.; Gong, Y.; Dai, C.; Ochieng, W.A.; Nasimiyu, A.T.; Li, W.; Liu, F. Glutamate dehydrogenase plays an important role in ammonium detoxification by submerged macrophytes (2020), Sci. Total Environ., 722, 137859 .
[Trotter 2020] Trotter, P.J.; Juco, K.; Le, H.T.; Nelson, K.; Tamayo, L.I.; Nicaud, J.M.; Park, Y.K. Glutamate dehydrogenases in the oleaginous yeast Yarrowia lipolytica (2020), Yeast, 37, 103-115 .